sah (ZFIN:ZDB-GENE-070117-2328)
GO-CAM causal activity model. Organism: Danio rerio.

Annotated activities:
- ZDB-GENE-070117-2328 acts causally upstream of or within developmental pigmentation [mutant phenotype: PMID 9007256]